MNXR198593: 5-fluorouracil phosphoribosyltransferase

Reaction: 5-phospho-alpha-D-ribose 1-diphosphate (MNXM1104453) + 5-Fluorouracil (MNXM1368743) = diphosphate (MNXM11) + 5-fluorouridine 5'-phosphate (MNXM6123)
Not balanced or not checked.
Compounds:
- 5-phospho-alpha-D-ribose 1-diphosphate (MNXM1104453; chebi:58017), C5H8O14P3, charge -5, SMILES O=P([O-])([O-])OC[C@H]1O[C@H](OP(=O)([O-])OP(=O)([O-])[O-])[C@H](O)[C@@H]1O
- 5-Fluorouracil (MNXM1368743; biggM:5flura)
- diphosphate (MNXM11; chebi:33019), HO7P2, charge -3, SMILES [H]OP(=O)([O-])OP(=O)([O-])[O-]
- 5-fluorouridine 5'-phosphate (MNXM6123; chebi:147410), C9H10FN2O9P, charge -2, SMILES O=C1NC(=O)N([C@@H]2O[C@H](COP(=O)([O-])[O-])[C@@H](O)[C@H]2O)C=C1F
EC numbers: 2.4.2.10 (orotate phosphoribosyltransferase)

The same reaction in each source database:
- BiGG 5FLURAPRT (5-fluorouracil phosphoribosyltransferase): H+ + Diphosphate + 5-Fluorouridine monophosphate = 5-Phospho-alpha-D-ribose 1-diphosphate + 5-Fluorouracil
